Regulon: FMN regulon
Species: Streptococcus agalactiae 2603V/R
Database: RegPrecise 3
Biological process: Riboflavin biosynthesis
Effector: Flavin mononucleotide
Regulator family: RF00050
Regulog: FMN - Streptococcaceae
Regulator type: RNA regulatory element
Size: 6 genes in 2 operons
Method: comparative genomics reconstruction; positions are relative to the first gene's start codon

Regulated operons:
- ribU-SP_0489. Element: TAGGTGTCTTCAGGG... at -215 (score 115). Genes: ribU (SAG1403): Substrate-specific component RibU of riboflavin ECF transporter; SP_0489 (SAG1402): Membrane-associated phospholipid phosphatase.
- ribD-ribE-ribBA-ribH. Element: AATTTCTTCGGGGTC... at -307 (score 108.7). Genes: ribD (SAG0746): Diaminohydroxyphosphoribosylaminopyrimidine deaminase (EC 3.5.4.26) / 5-amino-6-(5-phosphoribosylamino)uracil reductase (EC 1.1.1.193); ribE (SAG0747): Riboflavin synthase alpha chain (EC 2.5.1.9); ribBA (SAG0748): 3,4-dihydroxy-2-butanone 4-phosphate synthase / GTP cyclohydrolase II (EC 3.5.4.25); ribH (SAG0749): 6,7-dimethyl-8-ribityllumazine synthase (EC 2.5.1.9).
